The Caveolin (Caveolin) Family (TC 8.A.26)

Transporter Classification Database family. Class 8: Accessory Factors Involved in Transport; subclass 8.A: Auxiliary transport proteins.

Caveolin-1 is the primary structural protein of caveolae, small plasma membrane invaginations that are involved in transcytosis, cholesterol transport, signal transduction and cancer (Quest et al., 2008). It regulates endothelial permeability and therefore controls transport of fluids and solutes across semi-permeable vascular endothelial barriers (Minshall and Malik, 2006; Sun et al., 2011). It regulated both the transcellular and paracellular pathways, and controls vesicle trafficking including localization of signalling molecules that mediate vesicle fission, endocytosis, fusion and exocytosis (Minshall and Malik, 2006). Cholesterol efflux from lipid-loaded cells is also regulated by calveolin-1 via a 'caveolae transport center', an intracellular trafficking system of the caveolin-1 complex, and transmembrane transport systems of the ABC-A1 (TC#3.A.1.211.1) and SR-B1 complexes. Both ABC transporters transfer cholesterol from caveolae to extracellular HDL/ApoA1 (Luo et al., 2010). A proline in the integral membrane reentrant helix of caveolin-1 controls the topology of the protein (Aoki et al., 2010). Caveolins interact directly with several Kv1 channels such as Kv1.3 (1.A.1.2.4) to influence their activities and promote associations with lipid rafts (Pérez-Verdaguer et al. 2016). Cav-1, Cav-2 and Cavin-1 may be reliable markers for identification of liposarcoma tumors characterized by consistent adipogenic differentiation (Codenotti et al. 2016).

Progesterone and its polar metabolites trigger meiotic division in the amphibian oocyte through a non-genomic signaling system at the plasma membrane. Site-directed mutagenesis studies of ouabain binding and progesterone-ouabain competition indicated that Progesterone binds to a 23 amino acid extracellular loop of the plasma membrane α-subunit of the Na/K-ATPase. Integral membrane proteins such as caveolins are reported to form Na/K-ATPase-peptide complexes essential for signal transduction. Morrill et al. (2012) characterized the progesterone-induced Na/K-ATPase-caveolin (CAV-1)-steroid 5α-reductase interactions initiating meiotic division. Peptide sequence analysis algorithms indicated that CAV-1 contains two plasma membrane spanning helices separated by as few as 1-2 amino acid residues at the cell surface. The CAV-1 scaffolding domain, reported to interact with CAV-1 binding (CB) motifs in signaling proteins, overlaps TMS1. The α-subunits of Na/K-ATPases (10 TMSs) contain double CB motifs within TMS1 and TMS10. Steroid 5α-reductase (6 TMSs), an initial step in polar steroid formation, contains CB motifs overlapping TMSs 1 and 6. Computer analyses predicted that interaction between antipathic strands may bring CB motifs and scaffolding domains into close proximity, initiating allostearic changes. Progesterone binding to the α-subunit may thus facilitate CB motif:CAV-1 interactions, which in turn induce helix-helix interaction and generate both a signaling cascade and formation of polar steroids.

Caveolae, 50-100 nm invaginations found within the plasma membranes of cells, are involved in processes that are essential for homeostasis, most notably endocytosis, mechano-protection, and signal transduction. Caveolins participate in these processes, but are structural proteins responsible for caveolae biogenesis. When caveolin is misregulated or mutated, disease states can arise (e.g., muscular dystrophy, cancers, and heart disease. Caveolin does not have a transmembrane orientation; instead, it adopts a topography where both the N- and C-termini lie on the cytoplasmic side of the membrane, and the hydrophobic span adopts an intramembrane loop. Structural information has been integrated into a model of the caveolin secondary structure (Root et al. 2019).

Neural tube closure (NTC) is a complex multi-step morphogenetic process that transforms the flat neural plate found on the surface of the neurula embryo into the hollow and subsurface central nervous system (CNS). Errors in this process underlie some of the most prevalent human birth defects, and occur in about 1 out of every 1000 births. A mutant in the basal chordate Ciona savignyi (named bugeye) revealed a novel role for a T-type calcium channel (Cav3) in this process (Smith et al. 2021). Loss of CAV3 leads to defects restricted to anterior NTC, with the brain apparently fully developed, but protruding from the head (Smith et al. 2021).

Transmembrane proteins are internalized by clathrin- and caveolin-dependent endocytosis. Both pathways converge on early endosomes and are thought to share the small GTPase Rab5 as a common regulator. In contrast to this notion, Shikanai et al. 2023 showed that the clathrin- and caveolin-mediated endocytic pathways are differentially regulated. Rab5 and Rab21 localize to distinct populations of early endosomes in cortical neurons and preferentially regulate clathrin- and caveolin-mediated pathways, respectively, suggesting heterogeneity in the early endosomes, rather than a converging point. Suppression of Rab21, but not Rab5, results in decreased plasma membrane localization and total protein levels of caveolin-1, which perturbs immature neurite pruning of cortical neurons, an in vivo-specific step of neuronal maturation. Thus, clathrin- and caveolin-mediated endocytic pathways run in parallel in early endosomes, which show different molecular regulation and physiological function (Shikanai et al. 2023).